MNXR170070: reaction in the MetaNetX namespace

Reaction: 5alpha-androstane-3beta,17beta-diol (MNXM1107882) + NADP(+) (MNXM5) = H(+) (MNXM1) + 3beta-hydroxy-5alpha-androstan-17-one (MNXM731757) + NADPH (MNXM738702)
Mass and charge balanced.
Compounds:
- 5alpha-androstane-3beta,17beta-diol (MNXM1107882; chebi:18329), C19H32O2, charge 0, SMILES C[C@]12CC[C@H](O)C[C@@H]1CC[C@@H]1[C@@H]2CC[C@]2(C)[C@@H](O)CC[C@@H]12
- NADP(+) (MNXM5; chebi:58349), C21H25N7O17P3, charge -3, SMILES NC(=O)C1=CC=C[N+]([C@@H]2O[C@H](COP(=O)([O-])OP(=O)([O-])OC[C@H]3O[C@@H](N4C=NC5=C4N=CN=C5N)[C@H](OP(=O)([O-])[O-])[C@@H]3O)[C@@H](O)[C@H]2O)=C1
- H(+) (MNXM1; mnx:PROTON), H, charge 1, SMILES [H+]
- 3beta-hydroxy-5alpha-androstan-17-one (MNXM731757; chebi:541975), C19H30O2, charge 0, SMILES C[C@]12CC[C@H](O)C[C@@H]1CC[C@@H]1[C@@H]2CC[C@]2(C)C(=O)CC[C@@H]12
- NADPH (MNXM738702; chebi:57783), C21H26N7O17P3, charge -4, SMILES NC(=O)C1=CN([C@@H]2O[C@H](COP(=O)([O-])OP(=O)([O-])OC[C@H]3O[C@@H](N4C=NC5=C4N=CN=C5N)[C@H](OP(=O)([O-])[O-])[C@@H]3O)[C@@H](O)[C@H]2O)C=CC1

The same reaction in each source database:
- Rhea 53480: 3beta-hydroxy-5alpha-androstan-17-one + NADPH + H(+) = 5alpha-androstane-3beta,17beta-diol + NADP(+)
